DUMP biosynthesis in Corynebacterium jeikeium (strain K411)

Class: Pyrimidine metabolism

Sub-pathway: dUMP from dCTP
Step 1 of 1: dCTP deaminase, dUMP-forming, gene dcd (jk0174), UniProt Q4JXY1, EC 3.5.4.30
  dCTP + 2 H2O = dUMP + NH4(+) + diphosphate [RHEA:19205]
  Function: Bifunctional enzyme that catalyzes both the deamination of dCTP to dUTP and the hydrolysis of dUTP to dUMP without releasing the toxic dUTP intermediate.
  Evidence for the pathway: by sequence model

Sub-pathway: dUMP from dCTP (dUTP route)
Step 2 of 2: Deoxyuridine 5'-triphosphate nucleotidohydrolase, gene dut (jk1082), UniProt Q4JVB1, EC 3.6.1.23
  dUTP + H2O = dUMP + diphosphate + H(+) [RHEA:10248]
  Cofactors: Mg(2+)
  Function: This enzyme is involved in nucleotide metabolism: it produces dUMP, the immediate precursor of thymidine nucleotides and it decreases the intracellular concentration of dUTP so that uracil cannot be incorporated into DNA.
  Evidence for the pathway: by sequence model
